Organism: Homo sapiens

Receptors in cell-cell communication lists:
- FZD 1-10: listed by Kirouac 2010

Ligand: wingless-type MMTV integration site family, member 7A (WNT7A)